MNXR141408: pyroglutamyl-peptidase I

Reaction: L-Pyroglutamyl-beta-naphthylamide (MNXM168174) + H2O (WATER) = 5-oxo-L-proline (MNXM722719) + 2-naphthylamine (MNXM9865)
Not balanced or not checked.
Compounds:
- L-Pyroglutamyl-beta-naphthylamide (MNXM168174; sabiorkM:25212)
- H2O (WATER; mnx:WATER), H2O, charge 0, SMILES [H]O[H]
- 5-oxo-L-proline (MNXM722719; chebi:58402), C5H6NO3, charge -1, SMILES O=C1CC[C@@H](C(=O)[O-])N1
- 2-naphthylamine (MNXM9865; chebi:27878), C10H9N, charge 0, SMILES NC1=CC=C2C=CC=CC2=C1
EC numbers: 3.4.19.3 (pyroglutamyl-peptidase I)

The same reaction in each source database:
- SABIO-RK 10349: H2O + L-Pyroglutamyl-beta-naphthylamide = 5-Oxo-L-proline + 2-Naphthylamine
